References for The Human Coronavirus 229E Viroporin (229E Viroporin) Family (TC 1.A.89)

Zhang R., Wang K., Lv W., Yu W., Xie S., Xu K., Schwarz W., Xiong S. and Sun B. (2014). The ORF4a protein of human coronavirus 229E functions as a viroporin that regulates viral production. Biochim Biophys Acta. 1838(4):1088-95.